2-hydroxy-6-oxo-6-(2,3-dihydroxyphenyl)-hexa-2,4-dienoate (cpd24209) in ModelSEED biochemistry

formula C12H9O6, charge -1, mass 250.0; SMILES O=C([O-])/C(O)=C/C=C/C(=O)c1cccc(O)c1O; InChIKey JFQLMGJVLFOTFW-QXYPORFMSA-M

Synonyms: (2Z,2E)-2-hydroxy-6-oxo-6-(2,3-dihydroxyphenyl)-hexa-2,4-dienoate

MetaCyc CPD-14165

Formed in:
- O2 + 2,2',3,3'-tetrahydroxybiphenyl => H+ + 2-hydroxy-6-oxo-6-(2,3-dihydroxyphenyl)-hexa-2,4-dienoate (rxn23439, EC 1.13.11.-)
Consumed in:
- H2O + 2-hydroxy-6-oxo-6-(2,3-dihydroxyphenyl)-hexa-2,4-dienoate => H+ + 2,3-Dihydroxybenzoate + 2-keto-4-pentenoate (rxn23440, EC 3.7.1.8)
- H2O + 2-hydroxy-6-oxo-6-(2,3-dihydroxyphenyl)-hexa-2,4-dienoate => H+ + 2,3-Dihydroxybenzoate + (2Z)-2-hydroxypenta-2,4-dienoate (rxn41458, EC 3.7.1.8)